Biosynthesis of type II polyketide products in Corynebacterium striatum
Subsystem of iCstr1054FB23 (BioModels MODEL2304270001), a genome-scale metabolic model of Corynebacterium striatum. It holds 1 reaction and 2 genes.

reaction | equation | compartment | EC | gene rule | PMID
FMN reductase | FMN C17H19N4O9P + NADH -> Reduced FMN + NAD+ + H+ | default | 1.5.1.-, 1.5.1.36, 1.5.1.39, 1.5.1.41, 1.5.1.42 | I6I11_09680 or I6I11_03120 | -